Compound: Cortancyl
KEGG compound C14668
Also called: Prednisone 21-acetate; 21-Acetoxy-17alpha-hydroxypregna-1,4-diene-3,11,20-trione

Properties
* Formula: C23H28O6
* Exact mass: 400.1886
* Mol weight: 400.46

Comment
* Same as: D08416

Cross-references
* CAS: 125-10-0
* PubChem: 17395667
* ChEBI: 34655
* NIKKAJI: J86.135I
